butamben
Rattus norvegicus, Comparative Toxicogenomics Database, MeSH C004605

Butamben binds to protein:
- Ar (PMID 14565775)
